Complex: SLC6A3-TGFB1I1 complex
Species: Homo sapiens
Database: CORUM
Description: In human embryonic kidney 293 cells, Hic-5 colocalizes with DAT at polarized sites and reduces DAT uptake activity through a mechanism involving a decrease in the cell-surface levels of the transporter. A fragment of Hic-5 containing the LIM domains is sufficient to bind DAT but lacks the ability to inhibit transporter activity. In addition, the LIM fragment prevents the effect of the full-length Hic-5 on DAT localization and function. In the brain, Hic-5 protein is expressed in the cerebral cortex, hippocampus, hypothalamus, cerebellum, and striatum, suggesting a role for this protein in the nervous system. The association of the endogenous Hic-5 and DAT proteins was confirmed biochemically by coimmunoprecipitation from brain striatal extracts. Hic-5, a multiple LIM domain-containing protein, associates with DAT and may function as an adaptor protein that links the transporter to a macromolecular signaling complex.
Synonyms: DAT-HIC-5 complex
Functions: regulation of dopamine metabolic process
Cell line: HEK293 cells
Purification: two hybrid; coimmunoprecipitation
Reference: PMID 12177201

Subunits (2):
- SLC6A3 (solute carrier family 6 member 3): Sodium-dependent dopamine transporter
- TGFB1I1 (transforming growth factor beta 1 induced transcript 1): Transforming growth factor beta-1-induced transcript 1 protein
